Lepirudin Action Pathway
Source: PathBank, through Pathway Commons. Organism: Homo sapiens.
Genes (11): F13A1, F13B, F3, F7, F8, F9, FGA, FGB, FGG, GGCX, VKORC1
Small molecules (2): phylloquinone; vitamin K epoxide
The pairs below are inferred automatically from reactions and complexes. Any citations are for those, not for the pair itself.

Network:
- Each of F13A1, F13B changes the state of FGA, FGB, FGG.
- vitamin K epoxide is consumed under control of GGCX; VKORC1 [PMID 23928358, 29581108].
- vitamin K epoxide is used to produce phylloquinone.
- Each of GGCX, VKORC1 controls production of phylloquinone.
- Found in complexes with one another: FGA, FGB, FGG [PMID 19296670].
- Found in complexes with one another: F13A1, F13B [PMID 12524220, 14681455, 27363989].
- Found in complexes with one another: F3, F7 [PMID 7662667, 12787023].
- Found in complexes with one another: F8, F9.